iEcSMS35_1347: Translation
Organism: Escherichia coli SMS-3-5
1 reaction and 1 gene.

1. Pseudouridylate synthase (PSUDS)
   2 H+ + Alpha-D-Ribose 5-phosphate + Uracil -> H2O + Pseudouridine 5 phosphate C9H11N2O9P  (cytosol)
   Genes: rluD [EcSMS35_2748]